Automatic matches of the figure's words to Homo sapiens gene names (unchecked): MAPK3, CYBA, RAC2, RAC1, RHOG, NCF2, CYBB, MAPK1, RAC3, NCF1

Caption: A schematic of the mechanisms by which A29-V40 peptide activates Nox2. The Nox2 catalytic unit gp91phox is located on cell membranes together with the p22phox unit. In a resting status, gp91phox retains an inactivated conformation, and other components of Nox2 including p47phox, p67phox, p40phox, and small GTPase Rac stay in the cytosol. When exposed to the A29-V40 α-Syn peptide (or similar peptides with critical amino acid sequence), microglial gp91phox is bound to this peptide, which possibly initiates a conformational change in gp91phox and directly primes Nox2 to produce O2• −. Superoxide (O2• −) is readily converted to H2O2, either spontaneously or catalyzed by SOD. As a cell membrane-permeable chemical, H2O2 is able to diffuse into cytosol, oxidizing cysteine residues in the protein kinase Src and activating it. This process further activates the Ras-Raf-MEK-ERK signal transduction pathway to phosphorylate p47phox and p67phox. As a result, Nox2 activity is further enhanced and more superoxide ions are produced, establishing a positive feedback loop to amplify Nox2 activation. This response includes (1) an “outside to inside” step which begins with the binding of A29-V40 α-Syn peptide and gp91phox and leads to activation of the Ras-Raf-MEK-ERK signal transduction pathway; (2) an “inside to outside” step which is referred to Erk1/2-induced p47phox and p67phox phosphorylation and the ensuing amplified Nox2 activation
Paper: Identification of a specific α-synuclein peptide (α-Syn 29-40) capable of eliciting microglial superoxide production to damage dopaminergic neurons. Shijun Wang, et al. J Neuroinflammation. 2016;13:158. PMC4915166, Fig. 8
Pathway figure: Schematic of the mechanisms by which A29-V40 peptide activates Nox2
